RFPL2: pathway-derived functional interactions
Reactome functional interaction network. Organism: Homo sapiens.

- RFPL2 is acted on by [expression control] CTCF.